Dietary fiber binding in Homo sapiens
Subsystem of Human-GEM, a genome-scale metabolic model of Homo sapiens. It holds 12 reactions.

1. Binding of Betaglucans with Glycocholate
   glycocholate + Beta-Glucans -> Beta Glucan-Glycocholate Complex  (extracellular)
   Evidence: PMID 19119839, 19337540, 17251929

2. Binding of Betaglucans with Taurocholate
   taurocholate + Beta-Glucans -> beta glucan-taurocholic acid complex  (extracellular)
   Evidence: PMID 19119839, 19337540, 17251929

3. Binding of Betaglucans with Taurodeoxycholate
   taurodeoxycholate + Beta-Glucans -> beta glucan-taurodeoxycholic acid complex  (extracellular)
   Evidence: PMID 19119839, 19337540, 17251929

4. Binding of Guar Gums with Deoxycholic Acid
   3alpha,12alpha-dihydroxy-5beta-cholanate + Gums -> guar gum-deoxycholic acid complex  (extracellular)
   Evidence: PMID 21611850, 7825524

5. Binding of Guar Gums with Glycocholate
   glycocholate + Gums -> Guar Gum-Glycocholate Complex  (extracellular)
   Evidence: PMID 21611850, 7825524

6. Binding of Guar Gums with Taurocholate
   taurocholate + Gums -> guar gum-taurocholic acid complex  (extracellular)
   Evidence: PMID 21611850, 7825524

7. Binding of Pectins with Deoxycholic Acid
   3alpha,12alpha-dihydroxy-5beta-cholanate + H+ + Pectin -> pectin-deoxycholic acid complex  (extracellular)
   Evidence: PMID 16925468, 12537466, 9808647

8. Binding of Pectins with Glycocholate
   glycocholate + H+ + Pectin -> Pectin-Glycocholate Complex  (extracellular)
   Evidence: PMID 16925468, 12537466, 9808647

9. Binding of Pectins with Taurocholate
   H+ + taurocholate + Pectin -> pectin-taurocholic acid complex  (extracellular)
   Evidence: PMID 16925468, 12537466, 9808647

10. Binding of Psyllium with Glycocholate
   glycocholate + Psyllium -> psyllium-glycocholic acid complex  (extracellular)

11. Binding of Psyllium with Taurocholate
   taurocholate + Psyllium -> psyllium-taurocholic acid complex  (extracellular)

12. Binding of Psyllium with Taurodeoxycholate
   taurodeoxycholate + Psyllium -> psyllium-taurodeoxycholic acid complex  (extracellular)